Class: enzyme

Ligands:
- AF23 (inhibitor, binding; pKd 7.7; human; PMID 42102356)

Target: ubiquitin protein ligase E3 component n-recognin 2
Family: E3 ubiquitin ligase components
Genes: human UBR2; mouse Ubr2; rat Ubr2